Interrelations between A
Acinetobacter baumannii: An Ancient Commensal with Weapons of a Pathogen. Meysam Sarshar, et al. Pathogens. 2021 Apr;10(4):387. PMC8063835, F1

Schematic representation of the interrelations between A. baumannii and the respiratory epithelium. A. baumannii has several virulence factors that enable the bacterium to adhere to and invade host cells. Main proteins involved in the interaction with host cells and extracellular host proteins are OmpA, Omp33, OmpW, Ata and FhaB. A. baumannii cells are internalized via a zipper mechanism and reside and survive within membrane-bound vacuoles. Bronchial epithelial cells respond to A. baumannii infections by eliciting the Jak-STAT pathway as well as the intracellular oxidative stress response that eventually lead to apoptosis []. TLR2 and TLR4 on type II pneumocytes recognize lipoproteins and LOS and release cytokines (i.e., IL-8) via NF-κB and p38-Erk1/2-dependent pathway to chemoattract neutrophils at the site of infection []. A. baumannii can engage CEACAM-1, -5, and -6 to gain access to type II pneumocytes. Internalization through CEACAM-1 triggers IL-8 production together with TLR2 and TLR4 via NF-κB and Erk1/2-dependent pathway; however, IL-8 secretion decreases significantly at 24 h post-infection, possibly due to a bacterial-induced inhibitory activity of CEACAM-1 ITIM on the TLR2 signaling cascade. Conversely, engagement of CEACAM-5 and -6 triggers induce LC3 associated phagocytosis (LAP) for clearance of A. baumannii via the JNK1/2-Rubicon-NOX2 pathway, which inhibits the canonical autophagic pathway []. Furthermore, A. baumannii can interact with platelet-activating factor receptors (PAFRs) via ChoP-containing OprD, leading to a signaling cascade that includes G protein-coupled PLC, clathrin, β-arrestins and an increase of intracellular Ca++, thereby leading to bacterial internalization []. Invasion and persistence of A. baumannii is assisted by TFEB which induces the autophagosome-lysosome system that A. baumannii exploits to traffic intracellularly and persist within lung cells, possibly due to reduced lysosome acidification []. It has been hypothesized that both intracellular persistence and apoptosis are A. baumannii strategies to allow bacterial dissemination to deeper tissues and lead to invasive diseases. Individual components are not to scale.

Candidate Homo sapiens genes, from OCR of the figure and alias matching: JAK1, JAK2, JAK3, TYK2, STAT1, STAT5A, STAT6, STAT2, STAT3, STAT4, STAT5B, MAPK8, MAPK9, MAPK10, SH2B3, CAT, CXCL8
